MNXR117550: phospholipase A1

Reaction: hexadecanoate + 1-(9Z,12Z)-octadecadienoyl-sn-glycero-3-phosphocholine + H(+) = 1-hexadecanoyl-2-(9Z,12Z-octadecadienoyl)-sn-glycero-3-phosphocholine + H2O
Mass and charge balanced.
Compounds:
- hexadecanoate (MNXM108; chebi:7896), C16H31O2, charge -1, SMILES CCCCCCCCCCCCCCCC(=O)[O-]
- 1-(9Z,12Z)-octadecadienoyl-sn-glycero-3-phosphocholine (MNXM1107799; chebi:28733), C26H50NO7P, charge 0, SMILES CCCCC/C=C\C/C=C\CCCCCCCC(=O)OC[C@@H](O)COP(=O)([O-])OCC[N+](C)(C)C
- H(+) (MNXM1; mnx:PROTON), H, charge 1, SMILES [H+]
- 1-hexadecanoyl-2-(9Z,12Z-octadecadienoyl)-sn-glycero-3-phosphocholine (MNXM1107143; chebi:73002), C42H80NO8P, charge 0, SMILES CCCCC/C=C\C/C=C\CCCCCCCC(=O)O[C@H](COC(=O)CCCCCCCCCCCCCCC)COP(=O)([O-])OCC[N+](C)(C)C
- H2O (WATER; mnx:WATER), H2O, charge 0, SMILES [H]O[H]
EC numbers: 3.1.1.32 (phospholipase A1)

The same reaction in each source database:
- MetaCyc RXN-12430: 1-palmitoyl-2-linoleoyl-phosphatidylcholine + H2O => 1-linoleoyl-sn-glycero-3-phosphocholine + palmitate + H+
- ModelSEED rxn47182: H2O + 1-16:0-2-18:2-phosphatidylcholine = H+ + Palmitate + 1-Linoleoylglycerophosphocholine
